Relations of Homo sapiens SGMS1 in Comparative Toxicogenomics Database, through Pathway Commons
This database curates links between chemicals and genes. Its gene-to-gene pairs are inferred by rule, often only because both genes are linked to the same chemical, so the cited papers may not show a direct effect.

SGMS1 has its expression controlled by INS [PMID 28628672]; NOG [PMID 27188386].
SGMS1 is affected by (-)-epigallocatechin 3-gallate [PMID 22079256]; 2,2',4,4',5,5'-hexachlorobiphenyl [PMID 34627992]; 3-isobutyl-1-methyl-7H-xanthine [PMID 28628672]; 4,4'-sulfonyldiphenol [PMID 31601247]; 8-Br-cAMP [PMID 22079614]; Arsenic [PMID 25304211]; CGP 52608 [PMID 28238834]; Zinc deficiency [PMID 18593933]; acrolein [PMID 32699268, 32845096]; all-trans-retinoic acid [PMID 33167477]; alpha-pinene [PMID 32699268]; aristolochic acid A [PMID 33212167]; atrazine [PMID 22378314, 31315571]; benzo[a]pyrene [PMID 27901495]; benzo[a]pyrene diol epoxide I [PMID 19150397]; bisphenol A [PMID 28628672, 31601247, 33376534]; bortezomib [PMID 20977926]; cadmium atom [PMID 24376830]; carbamazepine [PMID 25979313]; cyclosporin A [PMID 20106945, 27989131]; dexamethasone [PMID 28628672]; diazinon [PMID 22964155]; dorsomorphin [PMID 27188386]; doxorubicin [PMID 29803840]; fulvestrant [PMID 31601247].
SGMS1 is affected by indometacin [PMID 28628672]; leflunomide [PMID 24136188, 28988120]; melphalan [PMID 22363485]; methyl methanesulfonate [PMID 23649840]; methylmercury chloride [PMID 23179753]; ozone [PMID 32699268, 32845096]; phenobarbital [PMID 19159669]; phenylmercury acetate [PMID 26272509, 27188386]; potassium chromate [PMID 22079256]; sodium arsenite [PMID 28589171]; sunitinib [PMID 31533062]; valproic acid [PMID 26272509, 27188386, 29154799]; volatile organic compound [PMID 32699268]; zoledronic acid [PMID 24714768].
SGMS1 is in a complex with RORA.